# (Gal)1 (GalNAc)2 (Neu5Ac)1
KEGG glycan G06546

[Properties]
- Mass: 877.8
- Composition: (Gal)1 (GalNAc)2 (Neu5Ac)1

[Cross-references]
- CCSD
- GlyTouCan: G81466NG
- JCGGDB: JCGG-STR012544
